Pathway figure: The up-regulation of antioxidant genes by p38A MAPK promotes cell survival and allows p70S6K activation
Paper: p38α Mediates Cell Survival in Response to Oxidative Stress via Induction of Antioxidant Genes. Álvaro Gutiérrez-Uzquiza, et al. J Biol Chem. 2012 Jan 20;287(4):2632-2642. PMC3268422, F9
Candidate Homo sapiens genes, from OCR of the figure and alias matching: SOD3, RPS6KB1, ATF2, SOD2, RPS6KB2, SOD1

Caption: The up-regulation of antioxidant genes by p38α MAPK promotes cell survival and allows p70S6K activation. Model showing the effect of p38α MAPK increasing the levels of the antioxidant enzymes SOD and catalase in response to H2O2 through different mechanisms, which leads to the removal of ROS. As a consequence, ROS levels decrease, which allows cell survival and mTOR/p70S6K activation.
